MNXR149510: (gibberellin-1),2-oxoglutarate:oxygen oxidoreductase (2beta-hydroxylating)

Reaction: Gibberellin A9 (MNXM1364193) + 2-oxoglutarate (MNXM1368744) + O2 (MNXM735438) = Gibberellin A51 (MNXM1364246) + CO2 (MNXM13) + succinate (MNXM25)
Mass and charge balanced.
Compounds:
- Gibberellin A9 (MNXM1364193; keggC:C11863), C19H24O4, charge 0, SMILES C=C1C[C@]23C[C@H]1CC[C@H]2[C@@]12CCC[C@](C)(C(=O)O1)[C@H]2[C@@H]3C(=O)O
- 2-oxoglutarate (MNXM1368744; chebi:16810), C5H4O5, charge -2, SMILES O=C([O-])CCC(=O)C(=O)[O-]
- O2 (MNXM735438; chebi:15379), O2, charge 0, SMILES O=O
- Gibberellin A51 (MNXM1364246; keggC:C11865), C19H24O5, charge 0, SMILES C=C1C[C@]23C[C@H]1CC[C@H]2[C@@]12C[C@H](O)C[C@](C)(C(=O)O1)[C@H]2[C@@H]3C(=O)O
- CO2 (MNXM13; chebi:16526), CO2, charge 0, SMILES O=C=O
- succinate (MNXM25; chebi:30031), C4H4O4, charge -2, SMILES O=C([O-])CCC(=O)[O-]
EC numbers: 1.14.11.-; 1.14.11.13 (gibberellin 2beta-dioxygenase)

The same reaction in each source database:
- KEGG R06337 ((gibberellin-1),2-oxoglutarate:oxygen oxidoreductase (2beta-hydroxylating)): Gibberellin A9 + 2-Oxoglutarate + Oxygen <=> Gibberellin A51 + Succinate + CO2
- MetaCyc RXN-171: gibberellin A9 + 2-oxoglutarate + dioxygen => gibberellin A51 + succinate + CO2
- ModelSEED rxn04210 ((gibberellin-1),2-oxoglutarate:oxygen oxidoreductase (2beta-hydroxylating); (2beta-hydroxylating); (gibberellin-1),2-oxoglutarate:oxygen oxidoreductase; R06337): O2 + 2-Oxoglutarate + Gibberellin A9 = CO2 + Succinate + Gibberellin A51
